BP-PM6
Homo sapiens, Comparative Toxicogenomics Database, MeSH C544847

BP-PM6 results in decreased phosphorylation of protein:
- STAT3 (PMID 21486047)
